SBML model, repository sybila/biodivine-boolean-models: Fanconi anemia and checkpoint recovery

Publication: PMID 26385365

The FA/BRCA pathway repairs DNA interstrand crosslinks. Mutations in this pathway cause Fanconi anemia (FA), a chromosome instability syndrome with bone marrow failure and cancer predisposition. Upon DNA damage, normal and FA cells inhibit the cell cycle progression, until the G2/M checkpoint is turned off by the checkpoint recovery, which becomes activated when the DNA damage has been repaired. Interestingly, highly damaged FA cells seem to override the G2/M checkpoint. In this study we explored with a Boolean network model and key experiments whether checkpoint recovery activation occurs in FA cells with extensive unrepaired DNA damage. Computational simulations suggested that in FA mutants checkpoint recovery activity inhibits the checkpoint components despite unrepaired DNA damage, a behavior that we did not observed in wild-type simulations. This result implies that FA cells would eventually reenter the cell cycle after a DNA damage induced G2/M checkpoint arrest, but before the damage has been fixed. We observed that FA-A cells activate the G2/M checkpoint and arrest in G2 phase, but eventually reach mitosis and divide with unrepaired DNA damage, thus resolving the initial checkpoint arrest. Based on our model result we look for ectopic activity of checkpoint recovery components. We found that checkpoint recovery components, such as PLK1, are expressed to a similar extent as normal undamaged cells do, even though FA-A cells harbor highly damaged DNA. Our results show that FA cells, despite extensive DNA damage, do not loss the capacity to express the transcriptional and protein components of checkpoint recovery that might eventually allow their division with unrepaired DNA damage. This might allow cell survival but increases the genomic instability inherent to FA individuals and promotes cancer.

Compartments: cytosol

Species
- ADD: symbol S_1; initial 0; levels 0-1. DNA adducts
- FAHRR: symbol S_2; initial 0; levels 0-1. This node represents the proteins that act in the Homologous Recombination Repair pathway, including FANCD1N, RAD51, HRR, ssDNARPA, FANCJMLH1, MRN, and BRCA1.
- FANCD2I: symbol S_3; initial 0; levels 0-1. Fanconi anemia group I protein/ Fanconi anemia group D2 protein Gene Name: FANCI/FANCD2 UniProt ID: Q9NVI1/Q9BXW9 Gene ID: 55215/2175
- ICL: symbol S_4; initial 0; levels 0-1. Interstrand cross links
- NHEJ: symbol S_5; initial 0; levels 0-1. DNA End Joining Repair protein For more info: http://www.ncbi.nlm.nih.gov/mesh/?term=nhej
- TLS: symbol S_6; initial 0; levels 0-1. Proliferation cell nuclear antigen (PCNA), translesion synthesis (TLS) Abbreviated from PCNATLS to TLS UniProt AccessionID: P12004
- FAcore: symbol S_7; initial 0; levels 0-1. FA core complex
- HRR2: symbol S_8; initial 0; levels 0-1. Homologous Recombination repair This node represents the alternative Homologous Recombination Repair Pathway
- p53: symbol S_9; initial 0; levels 0-1. Cellular tumor antigen p53 Gene Name: TP53 UniProt ID: P04637 NCBI Gene ID: 7157
- ATM: symbol S_10; initial 0; levels 0-1. Ataxia Telangiectasia Mutated UniProt ID: Q13315 Gene Name: ATM Gene ID: 472
- DSB	: symbol S_11; initial 0; levels 0-1. Double-strand break
- NUC2: symbol S_12; initial 0; levels 0-1. Nuclease mediated ICL incision
- CHKREC: symbol S_13; initial 0; levels 0-1. Checkpoint Recovery Process
- ATR: symbol S_14; initial 0; levels 0-1. Gene Name: ATR Ataxia Telangiectasia and Rad3-Related checkpoint protein UniProt ID: Q13535 Gene ID: 545
- NUC1: symbol S_15; initial 0; levels 0-1. Nuclease mediated ICL incision

Logical rules
- ADD: level 1 if S_15 = 1 and not (S_6 = 1) or S_12 = 1 and not (S_6 = 1) or S_15 = 1 and S_12 = 1 and not (S_6 = 1); otherwise 0
   inputs: NUC2 (activates), NUC1 (activates), TLS (inhibits)
   NUC1 and NUC2 activate ADD. TLS inhibits ADD.
- FAHRR: level 1 if S_3 = 1 and S_11 = 1 and not (S_5 = 1 and S_13 = 1); otherwise 0
   inputs: NHEJ (inhibits), FANCD2I (activates), CHKREC (activates), DSB	 (activates)
   FANCD2I in conjunction with DSB activates FAHRR. NHEJ in conjunction with CHKREC inhibits FAHRR.
- FANCD2I: level 1 if S_7 = 1 and (S_11 = 1 and (S_10 = 1 or S_14 = 1) or S_10 = 1 or S_14 = 1) and not (S_13 = 1); otherwise 0
   inputs: FAcore (activates), CHKREC (inhibits), DSB	 (activates), ATM (activates), ATR (activates)
   FAcore in conjunction with ATM or ATR, or DSB with ATR or ATM activate FANCD21. CHKREC inhibits FANCD21.
- ICL: level 1 if S_4 = 1 and not (S_11 = 1); otherwise 0
   inputs: ICL (activates), DSB	 (inhibits)
   ICL activates itself. DSB inhibits ICL.
- NHEJ: level 1 if S_12 = 1 and S_11 = 1 and not (S_8 = 1 or S_2 = 1 or S_13 = 1); otherwise 0
   inputs: NUC2 (activates), FAHRR (inhibits), CHKREC (inhibits), DSB	 (activates), HRR2 (inhibits)
   DSB in conjuction with NUC2 activates NHEJ. CHKREC, HRR2, or FAHRR inhibit NHEJ.
- TLS: level 1 if S_7 = 1 and S_1 = 1 and not (S_13 = 1) or S_1 = 1 and not (S_13 = 1); otherwise 0
   inputs: FAcore (activates), ADD (activates), CHKREC (inhibits)
   ADD activates TLS. CHKREC inhibits TLS. FAcore in conjunction with ADD activates TLS.
- FAcore: level 1 if S_4 = 1 and (S_10 = 1 or S_14 = 1) and not (S_13 = 1); otherwise 0
   inputs: ICL (activates), CHKREC (inhibits), ATM (activates), ATR (activates)
   ICL in conjunction with ATM or ATR activates FAcore. CHKREC negatively regulates FAcore.
- HRR2: level 1 if S_6 = 1 and S_12 = 1 and S_11 = 1 and not (S_5 = 1 or S_13 = 1 or S_2 = 1) or S_12 = 1 and S_4 = 1 and S_5 = 1 and S_11 = 1 and not (S_13 = 1 or S_2 = 1); otherwise 0
   inputs: NUC2 (activates), ICL (activates), NHEJ (dual effect), FAHRR (inhibits), CHKREC (inhibits), DSB	 (activates), TLS (activates)
   NHEJ in conjunction with ICL, DSB, and NUC2 activates HRR2. FAHRR inhibits HRR2. NHEJ inhibits HRR2. TLS in conjunction with DSB and NUC2 activates HRR2. CHKREC inhibits HRR2.
- p53: level 1 if S_5 = 1 and not (S_13 = 1) or S_10 = 1 and not (S_13 = 1) or S_14 = 1 and not (S_13 = 1); otherwise 0
   inputs: NHEJ (activates), CHKREC (inhibits), ATM (activates), ATR (activates)
   NHEJ, ATM, or ATR activates p53. CHKREC inhibits p53.
- ATM: level 1 if S_14 = 1 and not (S_7 = 1 or S_13 = 1) or S_11 = 1 and not (S_7 = 1 or S_13 = 1); otherwise 0
   inputs: FAcore (inhibits), CHKREC (inhibits), DSB	 (activates), ATR (activates)
   ATR activates ATM. DSB activates ATM. CHKREC inhibits ATM. FAcore inhibits ATM.
- DSB	: level 1 if S_15 = 1 and not (S_2 = 1 or S_8 = 1 or S_5 = 1) or S_12 = 1 and not (S_2 = 1 or S_8 = 1 or S_5 = 1); otherwise 0
   inputs: NUC2 (activates), NHEJ (inhibits), FAHRR (inhibits), NUC1 (activates), HRR2 (inhibits)
   NUC2 activates DSB. HRR2 inhibits DSB. NHEJ inhibits DSB. FAHRR inhibits DSB. NUC1 activates DSB.
- NUC2: level 1 if S_4 = 1 and (S_10 = 1 or S_14 = 1) and not (S_7 = 1 and S_3 = 1) or S_15 = 1 and S_4 = 1 and S_9 = 1 and not (S_7 = 1 and S_3 = 1); otherwise 0
   inputs: ICL (activates), FAcore (inhibits), FANCD2I (activates), NUC1 (activates), ATM (activates), ATR (activates), p53 (activates)
   NUC1 in conjunction with p53 and ICL activates NUC2. ICL in conjunction with ATM or ATR activates NUC2. FAcore and FANCD21 activates NUC2.
- CHKREC: level 1 if S_6 = 1 and not (S_11 = 1) or S_8 = 1 and not (S_11 = 1) or S_2 = 1 and not (S_11 = 1) or S_5 = 1 and not (S_11 = 1) or not (S_4 = 1 or S_5 = 1 or S_2 = 1 or S_1 = 1 or S_13 = 1 or S_11 = 1 or S_8 = 1 or S_6 = 1); otherwise 0
   inputs: ICL (inhibits), NHEJ (activates), FAHRR (activates), ADD (inhibits), CHKREC (inhibits), DSB	 (inhibits), HRR2 (activates), TLS (activates)
   TLS, NHEJ, HRR2, or FAHRR activate sCHKREC. CHKREC inactivates itself. DSB inhbits CHKREC. ADD inhibits CHKREC. ICL inhibits CHKREC.
- ATR: level 1 if S_4 = 1 and not (S_13 = 1) or S_10 = 1 and not (S_13 = 1); otherwise 0
   inputs: ICL (activates), CHKREC (inhibits), ATM (activates)
   CHKREC inhibits ATR. ATM activates ATR. ICL activates ATR.
- NUC1: level 1 if S_3 = 1 and S_4 = 1; otherwise 0
   inputs: ICL (activates), FANCD2I (activates)
   FANCD21 in conjunction with ICL activates NUC1.